pirinixic acid
Bos taurus, Comparative Toxicogenomics Database, MeSH C006253

Pirinixic acid results in decreased susceptibility to protein modified form:
- ALB (PMID 20580385)

Pirinixic acid results in increased expression of mRNA:
- CPT1A (PMID 18565938)

Pirinixic acid results in increased expression of protein:
- NOS3 (PMID 14751809)
